Data on one enzyme class from the literature (BRENDA) (part 2 of 11)
Reaction: (S)-lactate + NAD+ = pyruvate + NADH + H+
Subunits in Homo sapiens: tetramer (4 * 35000, SDS-PAGE) [LeVan 1991]; binary complex of LDH with the cofactor NADH and the LDH/NADH-oxamate ternary complex, molecular dynamics, and simulation model from crystal structure at 2.1 A resolution, Protein DataBank entry 1IOZ, overview [Pineda 2007]; structure comparison of LDH-M and LDH-H subunit isoforms, the homotetramers have essentially the same tertiary structure, while the hybrid tetramers show different structures, overview. Rossmann fold topology, structure comparison to the enzyme from Plasmodium falciparum, PDB IDs 1i10 and 1ldg, Ser163 is a highly conserved residue amongst human hLDH isozymes, corresponds to Leu163 in PfLDH, differences occur mainly in the N-terminus, overview [Granchi 2010]; tetramer (homo- and heterotetrameric isozymes with tissue-specific expression) [Granchi 2010]; LDHA ternary structures, overview [Kolappan 2015]; tetramer (crystal structure analysis) [Kolappan 2015]; tetramer (LDH-5 is a LDHA tetramer) [Augoff 2015]
Molecular weight in Homo sapiens: 35000 Da (4 * 35000, SDS-PAGE) [LeVan 1991]
pH optimum in Homo sapiens: 7 (assay at) [Simaga 2008]; 7.4 (assay at) [Lemire 2008]; 7.5 (assay at, pyruvate reduction) [Kolappan 2015]; 8 (assay at) [Talaiezadeh 2015]
Temperature optimum in Homo sapiens: 25 °C (assay at) [Simaga 2008]; 37 °C (assay at) [Lemire 2008]; 37 °C (assay at, pyruvate reduction) [Kolappan 2015]; activation energy is measured at 5-42°C [Talaiezadeh 2015]
Thermal stability in Homo sapiens: 55 °C (stable up to) [LeVan 1991]; 65 °C (stable for 10 min, 30% loss of activity after 1 h) [LeVan 1991]
Crystal structure in Homo sapiens: binary complex of LDH with the cofactor NADH and the LDH/NADH-oxamate ternary complex, molecular dynamics, and simulation model from crystal structure at 2.1 A resolution, Protein DataBank entry 1IOZ, overview [Pineda 2007]; lactate dehydrogenase A in apo form, in ternary complex with oxalate and kanamycin, and in inhibitor-bound form, hanging drop vapour diffusion method, apo-LDHA crystals are grown by mixing of 0.002 ml of 25 mg/ml enzyme protein with 0.002 ml reservoir solution consisting of 100 mM Bis-Tris propane, pH 7.0, 20% v/v PEG 400, and 100 mM LiCl. LDHA-NADH crystals are grown by first incubating 25 mg/ml enzyme protein with 3 mM NADH for 2 h at 4°C and then setting up 0.004 ml drops with a 2:1:1 volume ratio of LDHA-NADH, reservoir solution, containing 18% w/v PEG 3350, and 50 mM HEPES, pH 6.8, and another reagent containing 0.16% w/v L-citrulline, 0.16% w/v L-ornithine hydrochloride, 0.16% w/v urea, 0.16% w/v oxalic acid, 0.16% w/v kanamycin monosulfate, and 0.16% w/v L-arginine in 0.02 M HEPES sodium, pH 6.8, 20°C. Apo and NADH-bound LDHA crystals appear after three weeks. LDHA-inhibitor complex crystals are obtained by adding 0.010 ml soaking solution containing 20 mM inhibitor, 100 mM HEPES, pH 7.5, 50 mM LiCl, 100 mM bis-tris propane pH 7.0, 20% v/v DMSO, and 25% PEG 8000, to 0.002 ml hanging drops containing apo LDHA crystals and allowing the crystals to sit at room temperature for 24 h, X-ray diffraction structure determination and analysis at 2.1-3.2 A resolution, molecular replacement method using model structure PDB ID1i10 [Kolappan 2015]
Cloning in Homo sapiens: expression in Escherichia coli [LeVan 1991]; recombinant expression of C-terminally His6-tagged enzyme from pET-29b-LDHA vector in Escherichia coli strain BL21(lambdaDE3) [Kolappan 2015]; multiple initiation sites required for transcription of the LDHA gene are identified in its promoter region, including a cAMP response element (CRE) and E-box motif. The LDHA gene promoter possesses also two conserved hypoxia response elements (HREs) containing functionally essential binding sites for hypoxia-inducible factor 1 (HIF-1) with the consensus sequence 5?-RCGTG-3?, which may strongly suggest an oxygendependent regulation of LDH-5 activity [Augoff 2015]
Purification in Homo sapiens: recombinant C-terminally His6-tagged enzyme from Escherichia coli strain BL21(lambdaDE3) by centrfugation at 40000 g, nickel affinity chromatography, dialysis and ultrafiltration, followed by gel filtration, to over 95% purity [Kolappan 2015]; native enzyme from malignant and healthy breast tissue 14.3fold by anion exchange and affinity chromatography [Talaiezadeh 2015]
Application in Homo sapiens: diagnostics (the enzyme is useful as marker for endometrial carcinoma) [Simaga 2008]; medicine (serum LDH zymograms of patients can be used as prognostic marker, since they tend to reach the normal level during recovery signifying the effect of chemotherapy in hospitalized patients. Elevation along with the rise in total LDH activity may be used in the diagnosis and monitoring of tubercular pyothorax) [Ahmad 2008]; medicine (the enzyme is a target for treatment of cancer) [Granchi 2010]; diagnostics (low LDH affinity kinetics can be a diagnostic parameter for human breast cancer) [Talaiezadeh 2015]; medicine (LDHB is a therapeutic target in cancer) [Brisson 2016]; diagnostics (LDH levels might serve as a significant prognostic factor in high-risk patients with metastatic renal cell carcinoma (RCC) and a predictive factor associated with the response and survival benefit of the mTOR complex-1 (mTORC1) inhibitor temsirolimus. LDH is one of the risk factors included in the international prognostic index (IPI) and it is considered a strong predictor of survival of patients with aggressive lymphoid cancers. Serum LDH level inversely correlates with the survival of patients with small cell lung cancer (SCLC) and allows the selection of very high-risk patients. Serum LDH might be a useful marker for predicting global clinical outcomes in hepatocellular carcinoma patients treated with a tyrosine kinase inhibitor (sorafenib). The determination of serum LDH levels appears to be a helpful clinical tool also in the diagnosis of prostate cancer and in the control of androgenic treatment) [Augoff 2015]; medicine (LDH-5 is considered a highly promising target in cancer therapy, LDH-5 significance in the treatment and prognosis of neoplastic diseases) [Augoff 2015]; medicine (alpha-hydroxybutyrate dehydrogenase as an independent prognostic factor for mortality in hospitalized patients with COVID-19. Among 1751 patients with confirmed COVID-19, 15 patients (0.87%) died. The mortality during hospitalization was 0.26% for patients with normal alpha-HBDH levels and 5.73% for those with elevated alpha-HBDH levels) [Liu 2021]; medicine (alpha-HBDH is an independent risk factor for systemic lupus erythematosus-related liver injury. alpha-HBDH level is significantly higher in the systemic lupus erythematosus-related liver injury patients than in the non-systemic lupus erythematosus-related liver injury patients. alpha-HBDH is positively correlated with levels of aspartate aminotransferase and lactate dehydrogenase, the aspartate aminotransferase/alanine aminotransferase ratio, and the systemic lupus erythematosus disease activity index 2000, and it is negatively correlated with albumin and C3. The optimal cutoff value of alpha-HBDH for distinguishing systemic lupus erythematosus patients with and without liver injury is 258.50 U/l, which provides a 60.94% sensitivity and a 94.67% specificity) [Yu 2019]
Application in Homo sapiens: medicine (HBDH is associated with atherothrombotic events in 83 stable patients undergoing infrainguinal angioplasty and stenting. HBDH levels at baseline are significantly higher in patients who subsequently developed the primary endpoint. HBDH can distinguish between patients without and with future atherothrombotic events. A HBDH concentration at/above 115 U/l is the best threshold to predict the composite endpoint, providing a sensitivity of 83.3% and a specificity of 71.4%, and is therefore defined as high HBDH. Ischemic events occur significantly more often in patients with high HBDH than in patients with lower HBDH levels) [Lee 2019]
Natural substrates and products in Plasmodium falciparum: (S)-lactate + NAD+ <=> pyruvate + NADH + H+ (involved in glycolysis) [Wiwanitkit 2007]; pyruvate + NADH + H+ <=> (S)-lactate + NAD+ [Shoemark 2007]; L-lactate + NAD+ <=> pyruvate + NADH + H+ [Granchi 2010]
Substrates and products in Plasmodium falciparum: 4-methyl-2-oxopentanoate + NADH -> 2-hydroxy-4-methylpentanoate + NAD+ [Hewitt 1997]; phenylpyruvate + NADH -> 2-hydroxy-3-phenylpropanoate + NAD+ [Hewitt 1997]; pyruvate + NADH + H+ -> (S)-lactate + NAD+ [Hewitt 1997, Winter 2003]; (S)-lactate + 3-acetylpyridine adenine dinucleotide -> pyruvate + reduced 3-acetylpyridine adenine dinucleotide [Brown 2004]; pyruvate + NADH + H+ <=> (S)-lactate + NAD+ [Brown 2004]; (S)-lactate + 3-acetyl pyridine adenine dinucleotide -> pyruvate + reduced 3-acetyl pyridine adenine dinucleotide (assay is based on reduction of 3-acetyl pyridine adenine dinucleotide that is specific for PfLDH, which allows the distinction of PfLDH from that of the host erythrocyte) [Vivas 2005]; (S)-lactate + NAD+ <=> pyruvate + NADH + H+ [Wiwanitkit 2007]; Plasmodium falciparum lactate dehydrogenase has L-malate dehydrogenase activity, which plays a role in the tricarboxylic acid cycle [Wiwanitkit 2007]; 2-oxobutyrate + NADH <=> 2-hydroxybutyrate + NAD+ [Shoemark 2007]; 2-oxovalerate + NADH <=> 2-hydroxyvalerate + NAD+ [Shoemark 2007]; L-lactate + NAD+ <=> pyruvate + NADH + H+ (amino acid residues involved in substrate and cofactor binding are Arg109, Asp168, Arg171, and His195) [Granchi 2010]
Cofactors in Plasmodium falciparum: 3-acetylpyridine adenine dinucleotide (wild-type and S163 L mutant protein bind 3-acetylpyridine adenine dinucleotide more tightly than they bind NADH) [Hewitt 1997]; NADH (coenzyme) [Hewitt 1997]; NAD+ [Brown 2004, Shoemark 2007, Granchi 2010]; NADH [Brown 2004, Winter 2003, Shoemark 2007, Granchi 2010]; 3-acetylpyridine adenine dinucleotide (assay is based on reduction of 3-acetyl pyridine adenine dinucleotide that is specific for PfLDH, which allows the distinction of PfLDH from that of the host erythrocyte) [Vivas 2005]
Inhibitors (-) in Plasmodium falciparum: lack of substrate inhibition [Hewitt 1997]; pyruvate (substrate inhibition in wild type enzyme, lower substrate inhibition in mutant S163L) [Hewitt 1997]; gossylic nitrile 1,1'-diacetate [Brown 2004]; gossypol [Brown 2004]; gossypol lactone [Brown 2004]; pyruvate (substrate inhibition) [Winter 2003]; 4-hydroxy-1,2,5-oxadiazole-3-carboxylic acid (trophozoites are the most susceptible stages to exposure to 4-hydroxy-1,2,5-oxadiazole-3-carboxylic acid) [Vivas 2005]; 1,6-dibromo-2-hydroxynaphthalene 3-carboxylic acid (0.31 mM) [Conners 2005]; 2,6-naphthalene disulfonic acid (IC50: 21 mM) [Conners 2005]; 2,6-naphthalenedicarboxalic acid (IC50: 5.1 mM) [Conners 2005]; 3,5-dihydroxy 2-naphthoic acid (IC50: 1.7 mM) [Conners 2005]; 3,7-dihydroxy naphthalene-2-carboxylic acid (IC50: 2.4 mM) [Conners 2005]; 6,6'-Dithiodinicotinic acid (IC50: 6.6 mM) [Conners 2005]; 8-anilino-1-naphthalene sulfonic acid (IC50: 0.52 mM) [Conners 2005]; Chloroquine (IC50: 5.5 mM) [Conners 2005]; Chloroquine [Wiwanitkit 2007]; L-lactate (product inhibition) [Shoemark 2007]; inhibition mechanism, the plasmodial enzyme possesses a five-residue insertion in the substrate-specificity loop and exhibits less marked substrate inhibition than its mammalian counterparts, overview [Shoemark 2007]; NAD+ (product inhibition) [Shoemark 2007]; pyruvate (the enzyme shows substrate inhibition, inhibition mechanism, overview) [Shoemark 2007]; 3-acetylpyridine adenine dinucleotide (the enzyme exhibits characteristic reduced substrate inhibition and enhanced kcat) [Berwal 2008]; (abieta-8,11,13-trien-18-ylamino)(oxo)acetic acid [Granchi 2010]; (benzylamino)(oxo)acetic acid [Granchi 2010]; (heptylamino)(oxo)acetic acid [Granchi 2010]; (hexylamino)(oxo)acetic acid [Granchi 2010]; (nonylamino)(oxo)acetic acid [Granchi 2010]; ([2-cyano-4-[2-([5-hydroxy-2-[(4-methoxybenzyl)carbamoyl]-4-oxo-4H-chromen-8-yl]oxy)ethyl]phenyl]amino)(oxo)acetic acid [Granchi 2010]; ([4-[2-([5-hydroxy-2-[(4-methoxybenzyl)carbamoyl]-4-oxo-4H-chromen-8-yl]oxy)ethyl]-2-methoxyphenyl]amino)(oxo)acetic acid [Granchi 2010]; ([4-[2-([5-hydroxy-2-[(4-methoxybenzyl)carbamoyl]-4-oxo-4H-chromen-8-yl]oxy)ethyl]phenyl]amino)(oxo)acetic acid [Granchi 2010]; 1-[7-[3,4-dihydroxy-2-imino-7-methyl-5-(propan-2-yl)-2H-naphtho[1,8-bc]furan-8-yl]-2,3,8-trihydroxy-6-methyl-4-(propan-2-yl)naphthalen-1-yl]ethanone [Granchi 2010]; 2,3-dihydroxy-4,6,7-trimethylnaphthalene-1-carboxylic acid [Granchi 2010]; 2,3-dihydroxy-4,6-dimethylnaphthalene-1-carboxylic acid [Granchi 2010]
Inhibitors (-) in Plasmodium falciparum: 2,3-dihydroxy-6,7-dimethyl-4-(propan-2-yl)naphthalene-1-carboxylic acid [Granchi 2010]; 2,3-dihydroxy-6,7-dimethyl-4-propylnaphthalene-1-carboxylic acid [Granchi 2010]; 2,3-dihydroxy-6-methyl-4-(propan-2-yl)-7-[4-(trifluoromethyl)benzyl]naphthalene-1-carboxylic acid [Granchi 2010]; 2,3-dihydroxy-6-methyl-4-(propan-2-yl)naphthalene-1-carboxylic acid [Granchi 2010]; 2,3-dihydroxy-6-methyl-4-propylnaphthalene-1-carboxylic acid [Granchi 2010]; 2,3-dihydroxy-6-methyl-7-(2-methylbenzyl)-4-(propan-2-yl)naphthalene-1-carboxylic acid [Granchi 2010]; 2,3-dihydroxy-6-methyl-7-(3-methylbenzyl)-4-(propan-2-yl)naphthalene-1-carboxylic acid [Granchi 2010]; 2,3-dihydroxy-6-methyl-7-(4-methylbenzyl)-4-(propan-2-yl)naphthalene-1-carboxylic acid [Granchi 2010]; 3,5-dihydroxynaphthalene-2-carboxylic acid [Granchi 2010]; 3,7-dihydroxynaphthalene-2-carboxylic acid [Granchi 2010]; 3-(3-nitropyridin-4-yl)-2-oxopropanoic acid [Granchi 2010]; 3-hydroxy-1,2-oxazole-4-carboxylic acid [Granchi 2010]; 3-hydroxy-1-oxaspiro[4.5]dec-3-en-2-one [Granchi 2010]; 4,7-dibromo-3-hydroxynaphthalene-2-carboxylic acid [Granchi 2010]; 4-(ethylcarbamoyl)benzoic acid [Granchi 2010]; 4-hydroxy-1,2,5-oxadiazole-3-carboxylic acid [Granchi 2010]; 4-hydroxy-1,2,5-thiadiazole-3-carboxylic acid [Granchi 2010]; 4-hydroxy-1,2-oxazole-3-carboxylic acid [Granchi 2010]; 6,6'-disulfanediyldipyridine-3-carboxylic acid [Granchi 2010]; 7-(4-chlorobenzyl)-2,3-dihydroxy-6-methyl-4-(propan-2-yl)naphthalene-1-carboxylic acid [Granchi 2010]; 7-benzyl-2,3-dihydroxy-4,6-dimethylnaphthalene-1-carboxylic acid [Granchi 2010]; 7-benzyl-2,3-dihydroxy-6-methyl-4-(propan-2-yl)naphthalene-1-carboxylic acid [Granchi 2010]; 7-benzyl-2,3-dihydroxy-6-methyl-4-propylnaphthalene-1-carboxylic acid [Granchi 2010]; 8'-acetyl-1,1',6,6',7,7'-hexahydroxy-3,3'-dimethyl-5,5'-di(propan-2-yl)-2,2'-binaphthalene-8-carboxylic acid [Granchi 2010]; 8'-acetyl-8-cyano-1',6,6',7,7'-pentahydroxy-3,3'-dimethyl-5,5'-di(propan-2-yl)-2,2'-binaphthalen-1-yl acetate [Granchi 2010]; 8'-acetyl-8-cyano-1',6,6',7,7'-pentahydroxy-3,3'-dimethyl-5,5'-di(propan-2-yl)-2,2'-binaphthalen-1-yl butanoate [Granchi 2010]; 8'-acetyl-8-cyano-1',6,6',7,7'-pentahydroxy-3,3'-dimethyl-5,5'-di(propan-2-yl)-2,2'-binaphthalen-1-yl pentanoate [Granchi 2010]; 8'-acetyl-8-cyano-1',6,6',7,7'-pentahydroxy-3,3'-dimethyl-5,5'-di(propan-2-yl)-2,2'-binaphthalen-1-yl propanoate [Granchi 2010]; 8-(2-[4-[(carboxycarbonyl)amino]-3-methoxyphenyl]ethoxy)-5-hydroxy-4-oxo-4H-chromene-2-carboxylic acid [Granchi 2010]
Inhibitors (-) in Plasmodium falciparum: 8-(phenylamino)naphthalene-1-sulfonic acid [Granchi 2010]; 8-([4-[(carboxycarbonyl)amino]-3-methoxybenzyl]oxy)-5-hydroxy-4-oxo-4H-chromene-2-carboxylic acid [Granchi 2010]; 8-[8-acetyl-1,6,7-trihydroxy-3-methyl-5-(propan-2-yl)naphthalen-2-yl]-3,4-dihydroxy-7-methyl-5-(propan-2-yl)-2H-naphtho[1,8-bc]furan-2-one [Granchi 2010]; amino(oxo)acetic acid [Granchi 2010]; bis(acetatato-kO)(biphenyl-2,2'-diyl-k2C2,C2')copper [Granchi 2010]; bis(acetatato-kO)(biphenyl-2,2'-diyl-k2C2,C2')zinc [Granchi 2010]; ethyl 3-(3-cyanopyridin-4-yl)-2-oxopropanoate [Granchi 2010]; gossypol (a polyphenolic binaphthyl disesquiterpene from Gossypium sp.) [Granchi 2010]; naphthalene-2,6-dicarboxylic acid [Granchi 2010]; naphthalene-2,6-disulfonic acid [Granchi 2010]; oxo(pentadecylamino)acetic acid [Granchi 2010]; oxo(phenylamino)acetic acid [Granchi 2010]; oxo[(2-phenylethyl)amino]acetic acid [Granchi 2010]; oxo[(2-phenylpropyl)amino]acetic acid [Granchi 2010]; oxo[(3-phenylpropyl)amino]acetic acid [Granchi 2010]; oxo[(4-phenylbutan-2-yl)amino]acetic acid [Granchi 2010]; oxo[(4-phenylbutyl)amino]acetic acid [Granchi 2010]; oxo[(tetrahydrofuran-2-ylmethyl)amino]acetic acid [Granchi 2010]; oxo[[1-(5,6,7,8-tetrahydronaphthalen-1-yl)ethyl]amino]acetic acid [Granchi 2010]; [(2-ethylphenyl)(phenyl)amino](oxo)acetic acid [Granchi 2010]; [(2-methoxyethyl)amino](oxo)acetic acid [Granchi 2010]; [(3,3-diphenylpropyl)amino](oxo)acetic acid [Granchi 2010]; [(3-methoxypropyl)amino](oxo)acetic acid [Granchi 2010]; [(3-methylbutyl)amino](oxo)acetic acid [Granchi 2010]; [(3-methylphenyl)(phenyl)amino](oxo)acetic acid [Granchi 2010]; [(4-chlorobenzyl)amino](oxo)acetic acid [Granchi 2010]; [(4-methylbenzyl)amino](oxo)acetic acid [Granchi 2010]; [(furan-2-ylmethyl)(methyl)amino](oxo)acetic acid [Granchi 2010]; [(naphthalen-1-ylmethyl)amino](oxo)acetic acid [Granchi 2010]; [benzyl(methyl)amino](oxo)acetic acid [Granchi 2010]; [bis(2-methylpiperidin-1-yl)amino](oxo)acetic acid [Granchi 2010]; [bis(4-benzylpiperazin-1-yl)amino](oxo)acetic acid [Granchi 2010]; [bis(4-benzylpiperidin-1-yl)amino](oxo)acetic acid [Granchi 2010]; [bis(4-phenylpiperazin-1-yl)amino](oxo)acetic acid [Granchi 2010]; [[2-(4-bromophenyl)ethyl]amino](oxo)acetic acid [Granchi 2010]
Ki in Plasmodium falciparum: 0.0004 mM for gossypol lactone (pH 7.5, 25°C) [Brown 2004]; 0.0007 mM for gossypol (pH 7.5, 25°C) [Brown 2004]; 0.0007 mM for gossylic nitrile 1,1'-diacetate (pH 7.5, 25°C) [Brown 2004]; 57 mM for pyruvate (pH 7.5) [Winter 2003]; substrate and product inhibition kinetics [Shoemark 2007]; 0.14 mM for pyruvate (pH 7.5) [Shoemark 2007]; 0.0001 mM for 2,3-dihydroxy-6,7-dimethyl-4-propylnaphthalene-1-carboxylic acid (pH not specified in the publication, temperature not specified in the publication) [Granchi 2010]; 0.0002 mM for 2,3-dihydroxy-6-methyl-4-(propan-2-yl)-7-[4-(trifluoromethyl)benzyl]naphthalene-1-carboxylic acid (pH not specified in the publication, temperature not specified in the publication) [Granchi 2010]; 0.0003 mM for 8'-acetyl-8-cyano-1',6,6',7,7'-pentahydroxy-3,3'-dimethyl-5,5'-di(propan-2-yl)-2,2'-binaphthalen-1-yl pentanoate (pH not specified in the publication, temperature not specified in the publication) [Granchi 2010]; 0.0003 mM for 7-benzyl-2,3-dihydroxy-6-methyl-4-propylnaphthalene-1-carboxylic acid (pH not specified in the publication, temperature not specified in the publication) [Granchi 2010]; 0.0004 mM for 8-[8-acetyl-1,6,7-trihydroxy-3-methyl-5-(propan-2-yl)naphthalen-2-yl]-3,4-dihydroxy-7-methyl-5-(propan-2-yl)-2H-naphtho[1,8-bc]furan-2-one (pH not specified in the publication, temperature not specified in the publication) [Granchi 2010]; 0.0006 mM for 8'-acetyl-8-cyano-1',6,6',7,7'-pentahydroxy-3,3'-dimethyl-5,5'-di(propan-2-yl)-2,2'-binaphthalen-1-yl butanoate (pH not specified in the publication, temperature not specified in the publication) [Granchi 2010]; 0.0007 mM for gossypol (pH not specified in the publication, temperature not specified in the publication) [Granchi 2010]; 0.0007 mM for 7-benzyl-2,3-dihydroxy-6-methyl-4-(propan-2-yl)naphthalene-1-carboxylic acid (pH not specified in the publication, temperature not specified in the publication) [Granchi 2010]; 0.0008 mM for 8'-acetyl-8-cyano-1',6,6',7,7'-pentahydroxy-3,3'-dimethyl-5,5'-di(propan-2-yl)-2,2'-binaphthalen-1-yl acetate (pH not specified in the publication, temperature not specified in the publication) [Granchi 2010]; 0.001 mM for 2,3-dihydroxy-6,7-dimethyl-4-(propan-2-yl)naphthalene-1-carboxylic acid (pH not specified in the publication, temperature not specified in the publication) [Granchi 2010]; 0.0011 mM for 8'-acetyl-8-cyano-1',6,6',7,7'-pentahydroxy-3,3'-dimethyl-5,5'-di(propan-2-yl)-2,2'-binaphthalen-1-yl propanoate (pH not specified in the publication, temperature not specified in the publication) [Granchi 2010]
Ki in Plasmodium falciparum: 0.0012 mM for 8'-acetyl-1,1',6,6',7,7'-hexahydroxy-3,3'-dimethyl-5,5'-di(propan-2-yl)-2,2'-binaphthalene-8-carboxylic acid (pH not specified in the publication, temperature not specified in the publication) [Granchi 2010]; 0.002 mM for 2,3-dihydroxy-6-methyl-4-(propan-2-yl)naphthalene-1-carboxylic acid (pH not specified in the publication, temperature not specified in the publication) [Granchi 2010]; 0.006 mM for 2,3-dihydroxy-6-methyl-4-propylnaphthalene-1-carboxylic acid (pH not specified in the publication, temperature not specified in the publication) [Granchi 2010]; 0.008 mM for 7-benzyl-2,3-dihydroxy-4,6-dimethylnaphthalene-1-carboxylic acid (pH not specified in the publication, temperature not specified in the publication) [Granchi 2010]; 0.013 mM for 2,3-dihydroxy-4,6,7-trimethylnaphthalene-1-carboxylic acid (pH not specified in the publication, temperature not specified in the publication) [Granchi 2010]; 0.016 mM for 1-[7-[3,4-dihydroxy-2-imino-7-methyl-5-(propan-2-yl)-2H-naphtho[1,8-bc]furan-8-yl]-2,3,8-trihydroxy-6-methyl-4-(propan-2-yl)naphthalen-1-yl]ethanone (pH not specified in the publication, temperature not specified in the publication) [Granchi 2010]; 0.022 mM for 2,3-dihydroxy-4,6-dimethylnaphthalene-1-carboxylic acid (pH not specified in the publication, temperature not specified in the publication) [Granchi 2010]
IC50 in Plasmodium falciparum: 0.52 mM for 8-anilino-1-naphthalene sulfonic acid (IC50: 0.52 mM) [Conners 2005]; 1.7 mM for 3,5-dihydroxy 2-naphthoic acid (IC50: 1.7 mM) [Conners 2005]; 2.4 mM for 3,7-dihydroxy naphthalene-2-carboxylic acid (IC50: 2.4 mM) [Conners 2005]; 5.1 mM for 2,6-naphthalenedicarboxalic acid (IC50: 5.1 mM) [Conners 2005]; 5.5 mM for Chloroquine (IC50: 5.5 mM) [Conners 2005]; 6.6 mM for 6,6'-Dithiodinicotinic acid (IC50: 6.6 mM) [Conners 2005]; 21 mM for 2,6-naphthalene disulfonic acid (IC50: 21 mM) [Conners 2005]; 0.000035 mM for oxo[(3-phenylpropyl)amino]acetic acid (pH not specified in the publication, temperature not specified in the publication) [Granchi 2010]; 0.00007 mM for [(4-chlorobenzyl)amino](oxo)acetic acid (pH not specified in the publication, temperature not specified in the publication) [Granchi 2010]; 0.00008 mM for (benzylamino)(oxo)acetic acid (pH not specified in the publication, temperature not specified in the publication) [Granchi 2010]; 0.00009 mM for [(4-methylbenzyl)amino](oxo)acetic acid (pH not specified in the publication, temperature not specified in the publication) [Granchi 2010]; 0.0001 mM for oxo[(2-phenylethyl)amino]acetic acid (pH not specified in the publication, temperature not specified in the publication) [Granchi 2010]; 0.00014 mM for 4-hydroxy-1,2,5-thiadiazole-3-carboxylic acid (pH not specified in the publication, temperature not specified in the publication) [Granchi 2010]; 0.00065 mM for 4-hydroxy-1,2,5-oxadiazole-3-carboxylic acid (pH not specified in the publication, temperature not specified in the publication) [Granchi 2010]; 0.0011 mM for 3-hydroxy-1,2-oxazole-4-carboxylic acid (pH not specified in the publication, temperature not specified in the publication) [Granchi 2010]; 0.00175 mM for ([4-[2-([5-hydroxy-2-[(4-methoxybenzyl)carbamoyl]-4-oxo-4H-chromen-8-yl]oxy)ethyl]-2-methoxyphenyl]amino)(oxo)acetic acid (pH not specified in the publication, temperature not specified in the publication) [Granchi 2010]; 0.0031 mM for ([4-[2-([5-hydroxy-2-[(4-methoxybenzyl)carbamoyl]-4-oxo-4H-chromen-8-yl]oxy)ethyl]phenyl]amino)(oxo)acetic acid (pH not specified in the publication, temperature not specified in the publication) [Granchi 2010]; 0.0083 mM for ([2-cyano-4-[2-([5-hydroxy-2-[(4-methoxybenzyl)carbamoyl]-4-oxo-4H-chromen-8-yl]oxy)ethyl]phenyl]amino)(oxo)acetic acid (pH not specified in the publication, temperature not specified in the publication) [Granchi 2010]; 0.014 mM for [(2-methoxyethyl)amino](oxo)acetic acid (pH not specified in the publication, temperature not specified in the publication) [Granchi 2010]
IC50 in Plasmodium falciparum: 0.016 mM for 4-hydroxy-1,2-oxazole-3-carboxylic acid (pH not specified in the publication, temperature not specified in the publication) [Granchi 2010]; 0.0188 mM for oxo[(tetrahydrofuran-2-ylmethyl)amino]acetic acid (pH not specified in the publication, temperature not specified in the publication) [Granchi 2010]; 0.035 mM for [(3,3-diphenylpropyl)amino](oxo)acetic acid (pH not specified in the publication, temperature not specified in the publication) [Granchi 2010]; 0.041 mM for oxo[(4-phenylbutyl)amino]acetic acid (pH not specified in the publication, temperature not specified in the publication) [Granchi 2010]; 0.043 mM for [(naphthalen-1-ylmethyl)amino](oxo)acetic acid (pH not specified in the publication, temperature not specified in the publication) [Granchi 2010]; 0.043 mM for [(3-methoxypropyl)amino](oxo)acetic acid (pH not specified in the publication, temperature not specified in the publication) [Granchi 2010]; 0.047 mM for (hexylamino)(oxo)acetic acid (pH not specified in the publication, temperature not specified in the publication) [Granchi 2010]; 0.051 mM for [[2-(4-bromophenyl)ethyl]amino](oxo)acetic acid (pH not specified in the publication, temperature not specified in the publication) [Granchi 2010]; 0.059 mM for (abieta-8,11,13-trien-18-ylamino)(oxo)acetic acid (pH not specified in the publication, temperature not specified in the publication) [Granchi 2010]; 0.0873 mM for 8-([4-[(carboxycarbonyl)amino]-3-methoxybenzyl]oxy)-5-hydroxy-4-oxo-4H-chromene-2-carboxylic acid (pH not specified in the publication, temperature not specified in the publication) [Granchi 2010]; 0.088 mM for (nonylamino)(oxo)acetic acid (pH not specified in the publication, temperature not specified in the publication) [Granchi 2010]; 0.0944 mM for amino(oxo)acetic acid (pH not specified in the publication, temperature not specified in the publication) [Granchi 2010]; 0.0979 mM for [(3-methylphenyl)(phenyl)amino](oxo)acetic acid (pH not specified in the publication, temperature not specified in the publication) [Granchi 2010]; 0.101 mM for [bis(4-benzylpiperidin-1-yl)amino](oxo)acetic acid (pH not specified in the publication, temperature not specified in the publication) [Granchi 2010]; 0.146 mM for oxo[[1-(5,6,7,8-tetrahydronaphthalen-1-yl)ethyl]amino]acetic acid (pH not specified in the publication, temperature not specified in the publication) [Granchi 2010]; 0.157 mM for [(3-methylbutyl)amino](oxo)acetic acid (pH not specified in the publication, temperature not specified in the publication) [Granchi 2010]
IC50 in Plasmodium falciparum: 0.16 mM for (heptylamino)(oxo)acetic acid (pH not specified in the publication, temperature not specified in the publication) [Granchi 2010]; 0.169 mM for [bis(4-benzylpiperazin-1-yl)amino](oxo)acetic acid (pH not specified in the publication, temperature not specified in the publication) [Granchi 2010]; 0.191 mM for 8-(2-[4-[(carboxycarbonyl)amino]-3-methoxyphenyl]ethoxy)-5-hydroxy-4-oxo-4H-chromene-2-carboxylic acid (pH not specified in the publication, temperature not specified in the publication) [Granchi 2010]; 0.2 mM for [(2-ethylphenyl)(phenyl)amino](oxo)acetic acid (above, pH not specified in the publication, temperature not specified in the publication) [Granchi 2010]; 0.2 mM for oxo(pentadecylamino)acetic acid (above, pH not specified in the publication, temperature not specified in the publication) [Granchi 2010]; 0.2 mM for [(furan-2-ylmethyl)(methyl)amino](oxo)acetic acid (above, pH not specified in the publication, temperature not specified in the publication) [Granchi 2010]; 0.2 mM for [bis(4-phenylpiperazin-1-yl)amino](oxo)acetic acid (above, pH not specified in the publication, temperature not specified in the publication) [Granchi 2010]; 0.2 mM for [benzyl(methyl)amino](oxo)acetic acid (above, pH not specified in the publication, temperature not specified in the publication) [Granchi 2010]; 0.2 mM for [bis(2-methylpiperidin-1-yl)amino](oxo)acetic acid (above, pH not specified in the publication, temperature not specified in the publication) [Granchi 2010]; 0.31 mM for 4,7-dibromo-3-hydroxynaphthalene-2-carboxylic acid (pH not specified in the publication, temperature not specified in the publication) [Granchi 2010]; 0.52 mM for 8-(phenylamino)naphthalene-1-sulfonic acid (pH not specified in the publication, temperature not specified in the publication) [Granchi 2010]; 1.7 mM for 3,5-dihydroxynaphthalene-2-carboxylic acid (pH not specified in the publication, temperature not specified in the publication) [Granchi 2010]; 2.4 mM for 3,7-dihydroxynaphthalene-2-carboxylic acid (pH not specified in the publication, temperature not specified in the publication) [Granchi 2010]; 5.11 mM for naphthalene-2,6-dicarboxylic acid (pH not specified in the publication, temperature not specified in the publication) [Granchi 2010]; 6.6 mM for 6,6'-disulfanediyldipyridine-3-carboxylic acid (pH not specified in the publication, temperature not specified in the publication) [Granchi 2010]; 21 mM for naphthalene-2,6-disulfonic acid (pH not specified in the publication, temperature not specified in the publication) [Granchi 2010]
KM in Plasmodium falciparum: KM-values for mutant enzymes with enlarged loop [Hewitt 1997]; 0.018 mM for NADH (wild-type enzyme) [Hewitt 1997]; 0.065 mM for NADH (mutant enzyme S163L) [Hewitt 1997]; 0.007 mM for NADH (pH 7.5, 25°C) [Brown 2004]; 0.03 mM for pyruvate (pH 7.5, 25°C) [Brown 2004]; 0.086 mM for NAD+ (pH 9.2, 25°C) [Brown 2004]; 0.123 mM for 3-acetylpyridine adenine dinucleotide (pH 9.2, 25°C) [Brown 2004]; 12 mM for (S)-lactate (pH 9.2, 25°C) [Brown 2004]; 0.016 mM for NADH (pH 7.5) [Winter 2003]; 0.049 mM for pyruvate (pH 7.5) [Winter 2003]; steady-state and transient kinetics, rapid kinetics of the multiple-turnover reaction, overview [Shoemark 2007]; 0.011 mM for NADH (pH 7.5) [Shoemark 2007]; 0.047 mM for L-lactate (pH 7.5) [Shoemark 2007]; 0.055 mM for pyruvate (pH 7.5) [Shoemark 2007]; 0.116 mM for 2-oxovalerate (pH 7.5) [Shoemark 2007]; 0.18 mM for NAD+ (pH 7.5) [Shoemark 2007]; 0.6 mM for 2-oxobutyrate (pH 7.5) [Shoemark 2007]

Enzyme: EC 1.1.1.27: L-lactate dehydrogenase.
Names used in Homo sapiens: L-lactate dehydrogenase B [Chen 2006]; LDHB [Chen 2006, Leiblich 2006, Brisson 2016]; lactate dehydrogenase [Simaga 2008, Pineda 2007, Lemire 2008, Ahmad 2008, Granchi 2010]; LDH [Simaga 2008, Pineda 2007, Lemire 2008, Granchi 2010, Talaiezadeh 2015]; LDH-1 [Ahmad 2008]; LDH-2 [Ahmad 2008]; LDH-3 [Ahmad 2008]; LDH-4 [Ahmad 2008]; LDH-5 [Ahmad 2008, Augoff 2015]; LDH-A [Granchi 2010]; lactate dehydrogenase A [Kolappan 2015]; LdhA [Kolappan 2015, Augoff 2015, Acharige 2021]; lactate dehydrogenase B [Brisson 2016]; lactate dehydrogenase 5 [Augoff 2015]; alpha-HBDH [Liu 2021, Yu 2019]; alpha-hydroxybutyrate dehydrogenase [Yu 2019, Lee 2019]; LDH1 [Yu 2019]; HBDH [Lee 2019]
Protein in Plasmodium falciparum: studied in [Hewitt 1997, Winter 2003, Vivas 2005, Conners 2005, Wiwanitkit 2007, Shoemark 2007, Berwal 2008, Tian 2021]; Q27743 [Brown 2004, Novy 2017]; several isozymes [Granchi 2010]

References:
[Hewitt 1997] Hewitt, C.O.; Sessions, R.B.; Dafforn, T.R.; Holbrook, J.J. Protein engineering tests of a homology model of Plasmodium falciparum lactate dehydrogenase (1997), Protein Eng., 10, 39-44.
[LeVan 1991] LeVan, K.M.; Goldberg, E. Properties of human testis-specific lactate dehydrogenase expressed from Escherichia coli (1991), Biochem. J., 273, 587-592.
[Brown 2004] Brown, W.M.; Yowell, C.A.; Hoard, A.; vander Jagt, T.A.; Hunsaker, L.A.; Deck, L.M.; Royer, R.E.; Piper, R.C.; Dame, J.B.; Makler, M.T.; vander Jagt, D.L. Comparative structural analysis and kinetic properties of lactate dehydrogenases from the four species of human Malarial parasites (2004), Biochemistry, 43, 6219-6229.
[Winter 2003] Winter, V.J.; Cameron, A.; Tranter, R.; Sessions, R.B.; Brady, R.L. Crystal structure of Plasmodium berghei lactate dehydrogenase indicates the unique structural differences of these enzymes are shared across the Plasmodium genus (2003), Mol. Biochem. Parasitol., 131, 1-10.
[Vivas 2005] Vivas, L.; Easton, A.; Kendrick, H.; Cameron, A.; Lavandera, J.L.; Barros, D.; de las Heras, F.G.; Brady, R.L.; Croft, S.L. Plasmodium falciparum: stage specific effects of a selective inhibitor of lactate dehydrogenase (2005), Exp. Parasitol., 111, 105-114.
[Chen 2006] Chen, Y.; Zhang, H.; Xu, A.; Li, N.; Liu, J.; Liu, C.; Lv, D.; Wu, S.; Huang, L.; Yang, S.; He, D.; Xiao, X. Elevation of serum L-lactate dehydrogenase B correlated with the clinical stage of lung cancer (2006), Lung Cancer, 54, 95-102.
[Conners 2005] Conners, R.; Schambach, F.; Read, J.; Cameron, A.; Sessions, R.B.; Vivas, L.; Easton, A.; Croft, S.L.; Brady, R.L. Mapping the binding site for gossypol-like inhibitors of Plasmodium falciparum lactate dehydrogenase (2005), Mol. Biochem. Parasitol., 142, 137-148.
[Leiblich 2006] Leiblich, A.; Cross, S.S.; Catto, J.W.; Phillips, J.T.; Leung, H.Y.; Hamdy, F.C.; Rehman, I. Lactate dehydrogenase-B is silenced by promoter hypermethylation in human prostate cancer (2006), Oncogene, 25, 2953-2960.
[Simaga 2008] Simaga, S.; Abramic, M.; Osmak, M.; Babic, D.; Ilic-Forko, J. Total tissue lactate dehydrogenase activity in endometrial carcinoma (2008), Int. J. Gynecol. Cancer, 18, 1272-1278.
[Pineda 2007] Pineda, J.R.; Callender, R.; Schwartz, S.D. Ligand binding and protein dynamics in lactate dehydrogenase (2007), Biophys. J., 93, 1474-1483.
[Wiwanitkit 2007] Wiwanitkit, V. Plasmodium and host lactate dehydrogenase molecular function and biological pathways: implication for antimalarial drug discovery (2007), Chem. Biol. Drug Des., 69, 280-283.
[Shoemark 2007] Shoemark, D.K.; Cliff, M.J.; Sessions, R.B.; Clarke, A.R. Enzymatic properties of the lactate dehydrogenase enzyme from Plasmodium falciparum (2007), FEBS J., 274, 2738-2748.
[Lemire 2008] Lemire, J.; Mailloux, R.J.; Appanna, V.D. Mitochondrial lactate dehydrogenase is involved in oxidative-energy metabolism in human astrocytoma cells (CCF-STTG1) (2008), PLoS ONE, 3, e1550.
[Berwal 2008] Berwal, R.; Gopalan, N.; Chandel, K.; Prasad, G.B.; Prakash, S. Plasmodium falciparum: enhanced soluble expression, purification and biochemical characterization of lactate dehydrogenase (2008), Exp. Parasitol., 120, 135-141.
[Ahmad 2008] Ahmad, R.; Alam, M.; Siddiqui, M.; Hasnain, A. Adjustments of serum lactate dehydrogenase isoenzymes and their significance in monitoring the treatment in patients with tubercular pyothorax (2008), Indian J. Clin. Biochem., 23, 181-185.
[Granchi 2010] Granchi, C.; Bertini, S.; Macchia, M.; Minutolo, F. Inhibitors of lactate dehydrogenase isoforms and their therapeutic potentials (2010), Curr. Med. Chem., 17, 672-697.
[Kolappan 2015] Kolappan, S.; Shen, D.L.; Mosi, R.; Sun, J.; McEachern, E.J.; Vocadlo, D.J.; Craig, L. Structures of lactate dehydrogenase A (LDHA) in apo, ternary and inhibitor-bound forms (2015), Acta Crystallogr. Sect. D, 71, 185-195.
[Novy 2017] Novy, V.; Brunner, B.; Mueller, G.; Nidetzky, B. Toward homolactic fermentation of glucose and xylose by engineered Saccharomyces cerevisiae harboring a kinetically efficient L-lactate dehydrogenase within pdc1-pdc5 deletion background (2017), Biotechnol. Bioeng., 114, 163-171.
[Talaiezadeh 2015] Talaiezadeh, A.; Shahriari, A.; Tabandeh, M.R.; Fathizadeh, P.; Mansouri, S. Kinetic characterization of lactate dehydrogenase in normal and malignant human breast tissues (2015), Cancer Cell Int., 15, 19.
[Brisson 2016] Brisson, L.; Banski, P.; Sboarina, M.; Dethier, C.; Danhier, P.; Fontenille, M.J.; Van Hee, V.F.; Vazeille, T.; Tardy, M.; Falces, J.; Bouzin, C.; Porporato, P.E.; Frederick, R.; Michiels, C.; Copetti, T.; Sonveaux, P. Lactate dehydrogenase B controls lysosome activity and autophagy in cancer (2016), Cancer Cell, 30, 418-431.
[Augoff 2015] Augoff, K.; Hryniewicz-Jankowska, A.; Tabola, R. Lactate dehydrogenase 5: an old friend and a new hope in the war on cancer (2015), Cancer Lett., 358, 1-7.
[Acharige 2021] Acharige, N.P.N.; Pflum, M.K.H. L-lactate dehydrogenase identified as a protein tyrosine phosphatase 1B substrate by using K-BIPS (2021), ChemBioChem, 22, 186-192 .
[Liu 2021] Liu, Z.; Li, J.; Li, M.; Chen, S.; Gao, R.; Zeng, G.; Chen, D.; Wang, S.; Li, Q.; Hu, D.; Zeng, W.; Guo, L.; Wu, X. Elevated alpha-hydroxybutyrate dehydrogenase as an independent prognostic factor for mortality in hospitalized patients with COVID-19 (2021), ESC Heart Fail., 8, 644-651 .
[Yu 2019] Yu, H.; Han, H.; Li, J.; Li, D.; Jiang, L. Alpha-hydroxybutyrate dehydrogenase as a biomarker for predicting systemic lupus erythematosus with liver injury (2019), Int. Immunopharmacol., 77, 105922 .
[Tian 2021] Tian, L.; Zhou, J.; Lv, Q.; Liu, F.; Yang, T.; Zhang, X.; Xu, M.; Rao, Z. Rational engineering of the Plasmodium falciparum L-lactate dehydrogenase loop involved in catalytic proton transfer to improve chiral 2-hydroxybutyric acid production (2021), Int. J. Biol. Macromol., 179, 71-79 .
[Lee 2019] Lee, S.; Koppensteiner, R.; Kopp, C.W.; Gremmel, T. alpha-Hydroxybutyrate dehydrogenase is associated with atherothrombotic events following infrainguinal angioplasty and stenting (2019), Sci. Rep., 9, 18200 .